Organism: Mycobacterium ulcerans (strain Agy99)

Sub-pathway: L-homocysteine from S-adenosyl-L-homocysteine
Step 1 of 1: Adenosylhomocysteinase, gene ahcY (MUL_2592), UniProt A0PRF5, EC 3.13.2.1
  S-adenosyl-L-homocysteine + H2O = L-homocysteine + adenosine [RHEA:21708]
  Cofactors: NAD(+)
  Location: Cytoplasm
  Evidence for the pathway: by sequence model

Pathway: L-homocysteine biosynthesis (amino-acid biosynthesis) in Mycobacterium ulcerans (strain Agy99).
